MNXR158919: Dehydrogenation of Heptadecanoyl Coa

Reaction: (2E)-pentadecenoyl-CoA + FADH2 = heptadecanoyl-CoA + FAD
Not balanced or not checked.
Compounds:
- (2E)-pentadecenoyl-CoA (MNXM1103993; chebi:77545), C36H58N7O17P3S, charge -4, SMILES CCCCCCCCCCCC/C=C/C(=O)SCCNC(=O)CCNC(=O)[C@H](O)C(C)(C)COP(=O)([O-])OP(=O)([O-])OC[C@H]1O[C@@H](N2C=NC3=C2N=CN=C3N)[C@H](O)[C@@H]1OP(=O)([O-])[O-]
- FADH2 (MNXM1105762; chebi:58307), C27H33N9O15P2, charge -2, SMILES CC1=CC2=C(C=C1C)N(C[C@H](O)[C@H](O)[C@H](O)COP(=O)([O-])OP(=O)([O-])OC[C@H]1O[C@@H](N3C=NC4=C3N=CN=C4N)[C@H](O)[C@@H]1O)C1=C(N2)C(=O)NC(=O)N1
- heptadecanoyl-CoA (MNXM1104779; chebi:74307), C38H64N7O17P3S, charge -4, SMILES CCCCCCCCCCCCCCCCC(=O)SCCNC(=O)CCNC(=O)[C@H](O)C(C)(C)COP(=O)([O-])OP(=O)([O-])OC[C@H]1O[C@@H](N2C=NC3=C2N=CN=C3N)[C@H](O)[C@@H]1OP(=O)([O-])[O-]
- FAD (MNXM1364149; chebi:57692), C27H33N9O15P2, charge 0, SMILES CC1=CC2=C(C=C1C)N(C[C@H](O)[C@H](O)[C@H](O)COP(=O)(O)OP(=O)(O)OC[C@H]1O[C@@H](N3C=NC4=C3N=CN=C4N)[C@H](O)[C@@H]1O)C1=NC(=O)NC(=O)C1=N2

The same reaction in each source database:
- BiGG HPDECECOAm (Dehydrogenation of Heptadecanoyl Coa): Flavin adenine dinucleotide reduced + Trans-Delta-2-Heptadecanoyl Coenzyme A = Flavin adenine dinucleotide oxidized + Heptadecanoyl coa
